Organism: Homo sapiens

Regulation collected from pathway and interaction resources:
E2F4 (Transcription factor E2F4) regulates transcription of [this gene product] [HTRIdb; PMID 17531812]
Binding partners, no direction known: GABARAPL2 [HINT, IntAct, SPIKE; PMID 17353931, 20562859, 17145710]; MAP1LC3A [HuRI, IntAct; PMID 32296183]; MAP1LC3B [HuRI, IntAct; PMID 32296183]

Intercellular roles and location: intracellular

Target: IRGQ
Identifier: Q8WZA9
Protein name: Immunity-related GTPase family Q protein